microRNA: rno-miR-183-5p
Species: Rattus norvegicus
Database: miRTarBase
Content: experimentally tested microRNA to target interactions; genes are those of the organism named

Repressed targets with strong evidence (2):
- Pdcd4 (programmed cell death 4): Luciferase reporter assay, Western blotting, qRT-PCR, In situ hybridization; PMID 32558113
- Ripk3 (receptor-interacting serine-threonine kinase 3): Luciferase reporter assay, Western blotting, In situ hybridization; PMID 32558113
